Atf7: innate immunity interactions
Curated in InnateDB. Organism: Mus musculus.

Atf7 interacts with Ccl3 (physical association; Ccl3 dna). chromatin immunoprecipitation assay, macrophage, peritoneal macrophage, PMID 26322480
Atf7 interacts with Cxcl2 (physical association; Cxcl2 dna). chromatin immunoprecipitation assay, macrophage, peritoneal macrophage, PMID 26322480
Atf7 interacts with Ehmt2 (physical association). anti bait coimmunoprecipitation, macrophage, ascites, PMID 26322480
Atf7 interacts with Myo10 (physical association; Myo10 dna). chromatin immunoprecipitation assay, macrophage, peritoneal macrophage, PMID 26322480
Atf7 interacts with Nfkb2 (physical association; Nfkb2 dna). chromatin immunoprecipitation assay, macrophage, peritoneal macrophage, PMID 26322480
Atf7 interacts with Stat1 (physical association). chromatin immunoprecipitation assay, macrophage, peritoneal macrophage, PMID 26322480
Atf7 interacts with Tap1 (physical association; Tap1 dna). chromatin immunoprecipitation assay, macrophage, peritoneal macrophage, PMID 26322480